A human disease entry

[Genes]
PDGFRB (platelet derived growth factor receptor beta)

This disease is Premature aging syndrome, Penttinen type.
KEGG disease H02870
Category: Congenital malformation

Premature aging syndrome, Penttinen type (PENTT) is a rare progeroid syndrome characterized by prematurely aged appearance, delayed dental development, acro-osteolysis, diffuse keloid-like lesions, and ocular pterygia. It has been reported that mutations in PDGFRB cause this syndrome. PDGFRB encodes platelet-derived growth factor (PDGF) receptor beta. PDGF receptors are membrane-bound receptor tyrosine kinases important for connective tissue growth.

[Classification]
Human diseases in ICD-11 classification > 20 Developmental anomalies > Multiple developmental anomalies or syndromes > LD2B  Syndromes with premature ageing appearance as a major feature

[Cross-references]
ICD-11: LD2B
MeSH: C536653
OMIM: 601812

[References]
Bredrup C et al. A tyrosine kinase-activating variant Asn666Ser in PDGFRB causes a progeria-like condition in the severe end of Penttinen syndrome. Eur J Hum Genet 27:574-581 (2019) doi:10.1038/s41431-018-0323-z
Zufferey F et al. Acro-osteolysis, keloid like-lesions, distinctive facial features, and overgrowth: two newly recognized patients with premature aging syndrome,  Penttinen type. Am J Med Genet A 161A:1786-91 (2013) doi:10.1002/ajmg.a.35984
